MNXR165405: reaction in the MetaNetX namespace

Reaction: reduced [NADPH--hemoprotein reductase] + 2-(L-cystein-S-yl)-2-(1H-indol-3-yl)-acetonitrile + O2 = oxidized [NADPH--hemoprotein reductase] + hydrogen cyanide + (R)-dihydrocamalexate + 2 H2O
Not balanced or not checked.
Compounds:
- reduced [NADPH--hemoprotein reductase] (MNXM1090405; rheaG:11964)
- 2-(L-cystein-S-yl)-2-(1H-indol-3-yl)-acetonitrile (MNXM11868; chebi:79191), C13H13N3O2S, charge 0, SMILES N#CC(SC[C@H]([NH3+])C(=O)[O-])C1=CNC2=C1C=CC=C2
- O2 (MNXM735438; chebi:15379), O2, charge 0, SMILES O=O
- oxidized [NADPH--hemoprotein reductase] (MNXM1090406; rheaG:11965)
- hydrogen cyanide (MNXM727657; chebi:18407), CHN, charge 0, SMILES [H]C#N
- (R)-dihydrocamalexate (MNXM7303; chebi:79200), C12H9N2O2S, charge -1, SMILES O=C([O-])[C@@H]1CSC(C2=CNC3=C2C=CC=C3)=N1
- H2O (WATER; mnx:WATER), H2O, charge 0, SMILES [H]O[H]

The same reaction in each source database:
- Rhea 10452: 2-(L-cystein-S-yl)-2-(1H-indol-3-yl)-acetonitrile + reduced [NADPH--hemoprotein reductase] + O2 = (R)-dihydrocamalexate + hydrogen cyanide + oxidized [NADPH--hemoprotein reductase] + 2 H2O + 2 H(+)
